Modulatory effects of BAs on bone metabolism by targeting various cells
FI-RADS: an imaging-based scoring system for skeletal fluorosis—adjunctive clinical and biochemical analysis. Pinggui Lei, et al. Quant Imaging Med Surg. 2026 Apr 13;16(5). PMC13178315, F5

The modulatory effects of BAs on bone metabolism by targeting various cells. CA, DCA, and LCA predominantly influence macrophages within the bone marrow by binding to the TGR5 receptor and inhibiting the AMPK signaling pathway. LCA also inhibits the expression of the OCN and RANKL genes by binding to the VDR, which helps regulate the remodeling process of bone. CDCA positively affects BMMSCs by increasing the expression of osteoblast genes such as BSP, OCN, OPN, and ALP through the FXR receptor. At the same time, it reduces the expression of adipocyte genes such as PPARγ, adipoQ, leptin, and C/EBPα. Furthermore, CDCA activates the Runx2, ERK, and β-catenin signaling pathways, promoting osteoblast differentiation, which is beneficial for bone health. UDCA has a positive effect on BMMSCs and macrophages, promoting Runx2 expression by up-regulating SP7 gene, increasing the expression of osteoblast markers such as MMP9, and inducing RANK expression to regulate bone remodeling process. TUDCA promotes osteoblast formation by influencing the differentiation of BMMSCs, and accelerates new blood vessel formation and bone formation by modulating AKT and eNOS signaling associated with ERK1/2 and JNK activation. adipoQ, adiponectin; AKT, protein kinase B; AMPK, AMP-activated protein kinase; BA, bile acid; BMMSC, bone marrow mesenchymal stem cell; BSP, bone sialoprotein; C/EBPα, CCAAT/enhancer-binding protein alpha; CA, cholic acid; DCA, deoxycholic acid; eNOS, endothelial nitric oxide synthase; ERK, extracellular signal-regulated kinase; ERK1/2, extracellular signal-regulated kinases 1 and 2; FXR, farnesoid X receptor; JNK, c-Jun N-terminal kinases; LCA, lithocholic acid; MMP9, matrix metalloproteinase 9; OCN, osteocalcin; OPN, osteopontin; PPARγ, peroxisome proliferator-activated receptor gamma; RANKL, receptor activator of nuclear factor Kappa-B ligand; Runx2, Runt-related transcription factor 2; SP7, Sp7 transcription factor; TGR5, Takeda G-protein coupled receptor 5; TUDCA, tauroursodeoxycholic acid; UDCA, ursodeoxycholic acid; VDR, vitamin D receptor

Text mining of the figure suggests these Homo sapiens genes: VDR, MSC, NFATC1, CTNNB1, EBP, RUNX2, MMP9
